EDNRB
Organism: Homo sapiens

Complexes listed under this subunit:
EDN3, EDNRB [PDB; PDB:6igk]
EDN1, EDNRB [PDB; PDB:5glh, PDB:8zrt, PDB:8iy6]